cacna1da (ZFIN:ZDB-GENE-030616-135)
GO-CAM causal activity model. Organism: Danio rerio.

Annotated activities:
- cacna1da acts causally upstream of or within detection of mechanical stimulus involved in sensory perception of sound [mutant phenotype: PMID 15115817]
- cacna1da acts causally upstream of or within synapse organization [genetic interaction: PMID 23197719]
- cacna1da acts causally upstream of or within detection of mechanical stimulus involved in sensory perception [mutant phenotype: PMID 9491988]
- cacna1da acts causally upstream of or within neuromuscular process controlling balance [mutant phenotype: PMID 15115817]
- cacna1da has voltage-gated calcium channel activity [sequence similarity: PMID 15115817]
Other statements:
- cacna1da (located in basal plasma membrane) [direct assay: PMID 15115817]
- cacna1da (located in membrane) [author statement without traceable support: PMID 15115817]
- cacna1da (located in ribbon synapse) [direct assay: PMID 23197719]